Caption: The Keap1/Nrf2/ARE pathway. Under basal conditions transcription factor Nrf2 is bound to a cytoplasmic repressor Keap1, which targets Nrf2 for ubiquitination and proteasomal degradation via association with the Cullin 3-based E3 ubiquitin ligase complex. Small molecule inducers modify highly reactive (sensor) cysteine residues of Keap1, which loses its ability to target Nrf2 for degradation. This results in stabilization of Nrf2, binding to the ARE (in heterodimeric combinations with a small Maf transcription factor), and activation of the transcription of cytoprotective (phase 2) genes. ARE, antioxidant response element; Keap1, Kelch-like ECH-associated protein 1; Nrf2, nuclear factor-erythroid 2 p45-related factor 2.
Paper: Cellular Stress Responses, The Hormesis Paradigm, and Vitagenes: Novel Targets for Therapeutic Intervention in Neurodegenerative Disorders. Vittorio Calabrese, et al. Antioxid Redox Signal. 2010 Dec 1;13(11):1763-1811. PMC2966482, F7
Pathway figure: The Keap1/Nrf2/ARE pathway
